Complex: AR-FHL2 complex
Species: Homo sapiens
Database: CORUM
Description: The four-and-a-half LIM domain protein FHL2, which also functions at focal adhesions as well as in the nucleus, directly associates with full-length androgen receptor (AR) and stimulates AR-mediated transcription in an agonist- and AF-2- dependent manner.
Functions: nucleus; response to testosterone; positive regulation of DNA-templated transcription; cellular response to steroid hormone stimulus
Drugs: Using luciferase reporter gene experiments in HEK293 cells and CV-1 cells, it was shown that (the non-FDA approved drug) dihydrotestosterone (DHT) increases formation and activity of AR-FHL2 complex (PMID: 10654935).
Cell line: HEK293 cells
Purification: two hybrid; coimmunoprecipitation; gst pull down
Reference: PMID 10654935

Subunits (2):
- AR (androgen receptor): Androgen receptor
- FHL2 (four and a half LIM domains 2): Four and a half LIM domains protein 2
